Pathway figure: Regulation of epithelial-mesenchymal transition (EMT) in idiopathic pulmonary fibrosis (IPF) by ferroptosis
Paper: Ferroptosis: the potential key roles in idiopathic pulmonary fibrosis. Longfei Song, et al. Eur J Med Res. 2025;30(NA). PMC12036158, F3
Possible Homo sapiens genes, matched automatically to the figure's text: TGFBI, SLC3A2, SLC7A11, GPX4, BACH1

Caption: The regulation of epithelial-mesenchymal transition (EMT) in idiopathic pulmonary fibrosis (IPF) by ferroptosis. TGF-β1 stimulation upregulates the expression of transferrin receptor 1 (TFRC) in human lung fibroblasts, leading to increased intracellular Fe2+ levels, which promotes EMT. TGF-β1 also suppresses the GPX4-GSH defense pathway against ferroptosis, while RSL3 can induce both EMT and ferroptosis in IPF by directly inhibiting GPX4. NRF2 translocates to the nucleus, dimerizes with small Maf proteins, and binds to antioxidant response elements (ARE), thereby activating transcription of target genes to maintain cellular homeostasis. Bach1 inhibits the NRF2 signaling pathway by competitively binding to NRF2 dimers, thereby facilitating EMT
